MNXR158284: Long-Chain-Fatty-Acid Coenzyme A Ligase

Reaction: diphosphate + (9E)-octadecenoyl-CoA + AMP = (9E)-octadecenoate + ATP + CoA
Mass and charge balanced.

The same reaction in each source database:
- BiGG HMR_0267 (Long-Chain-Fatty-Acid Coenzyme A Ligase): AMP C10H12N5O7P + Diphosphate + 9E-Octadecenoic Acid = ATP C10H12N5O13P3 + Coenzyme A + Elaidic acid
- BiGG HMR_2961 (Long-Chain-Fatty-Acid Coenzyme A Ligase): AMP C10H12N5O7P + Diphosphate + 9E-Octadecenoic Acid = Coenzyme A + ATP C10H12N5O13P3 + Elaidic acid
- VMH HMR_0267: ATP + Coenzyme A + elaidate => AMP + Diphosphate + Elaidic acid
- VMH HMR_2961: ATP + Coenzyme A + elaidate => AMP + Diphosphate + Elaidic acid
